Regulator: BMI1 (BMI1 proto-oncogene, polycomb ring finger)
Species: Homo sapiens
Database: CollecTRI2
Regulator class: candidate transcription cofactor
Content: signed links from curated resources and from text mining of abstracts (ExTRI2); counts in brackets are statements of an increase or a decrease

Activated targets (86):
- VEGFC (vascular endothelial growth factor C): ExTRI2; PMID 23383216
- NANOG (Nanog homeobox): ExTRI2 (3 up, 0 down); PMID 25348805
- CA9 (carbonic anhydrase 9): ExTRI2; PMID 26156831
- RB1 (RB transcriptional corepressor 1): ExTRI2; PMID 22574128, 21344393
- CHEK2 (checkpoint kinase 2): ExTRI2 (2 up, 0 down); PMID 25088203, 21676867
- PLK1 (polo like kinase 1): ExTRI2; PMID 17454639
- MCL1 (MCL1 apoptosis regulator, BCL2 family member): ExTRI2 (5 up, 0 down); PMID 29207170, 34576269, 33979572, 28211885
- CCNE1 (cyclin E1): ExTRI2 (2 up, 1 down); PMID 22120721, 26191215
- CEBPA (CCAAT enhancer binding protein alpha): ExTRI2; PMID 27488898
- TERT (telomerase reverse transcriptase): ExTRI2, TRRUST (3 up, 1 down); PMID 19903340, 18817867, 12183433, 32249592
- EPHB1 (EPH receptor B1): ExTRI2; PMID 29726283
- MAPK6 (mitogen-activated protein kinase 6): ExTRI2 (2 up, 0 down); PMID 28079973
- BMI1 (BMI1 proto-oncogene, polycomb ring finger): SIGNOR (2 up, 0 down); PMID 23239878
- MMP2 (matrix metallopeptidase 2): ExTRI2 (2 up, 0 down); PMID 23807724
- TYMS (thymidylate synthetase): ExTRI2 (4 up, 0 down); PMID 32726929
- CD274 (CD274 molecule): ExTRI2 (3 up, 0 down); PMID 37970357, 36194200
- SOX2 (SRY-box transcription factor 2): ExTRI2 (2 up, 0 down); PMID 31173263, 30243092
- NES (nestin): ExTRI2; PMID 33936276
- MMP3 (matrix metallopeptidase 3): ExTRI2 (2 up, 0 down); PMID 25252846
- USP17L2 (ubiquitin specific peptidase 17 like family member 2): ExTRI2 (2 up, 0 down); PMID 34576269
- POU5F1 (POU class 5 homeobox 1): ExTRI2; PMID 30243092
- COPZ1 (coat protein complex I subunit zeta 1): ExTRI2 (4 up, 0 down); PMID 35789980
- HPGDS (hematopoietic prostaglandin D synthase): ExTRI2; PMID 37132544
- SNAI2 (snail family transcriptional repressor 2): ExTRI2; PMID 36497428, 29080395
- FOS (Fos proto-oncogene, AP-1 transcription factor subunit): ExTRI2; PMID 24571310
- PARP1 (poly(ADP-ribose) polymerase 1): ExTRI2 (2 up, 1 down); PMID 20035051, 30243092, 30824588
- MDC1 (mediator of DNA damage checkpoint 1): ExTRI2; PMID 29207170
- DOCK3 (dedicator of cytokinesis 3): ExTRI2; PMID 22407364
- KRT14 (keratin 14): ExTRI2; PMID 27558999
- CTNNB1 (catenin beta 1): ExTRI2 (2 up, 0 down); PMID 33639034, 29394261, 26843109
- MSI1 (musashi RNA binding protein 1): ExTRI2; PMID 37481204
- ALDH3A1 (aldehyde dehydrogenase 3 family member A1): ExTRI2; PMID 26926789
- NOTCH1 (notch receptor 1): ExTRI2; PMID 29061784
- GPX1 (glutathione peroxidase 1): ExTRI2; PMID 32583517
- ACAN (aggrecan): ExTRI2; PMID 32583517
- MAPKAPK3 (MAPK activated protein kinase 3): ExTRI2; PMID 16367997
- GLUL (glutamate-ammonia ligase): ExTRI2; PMID 22363787
- ABCB1 (ATP binding cassette subfamily B member 1): ExTRI2 (6 up, 4 down); PMID 27295567, 20085590, 27662839, 34270461, 32552933, 25903073
- BCL2L1 (BCL2 like 1): ExTRI2 (2 up, 0 down); PMID 20035051
- CDH2 (cadherin 2): ExTRI2 (4 up, 2 down); PMID 36878814, 29394261, 27412932, 25031724, 25903073, 29080395, 28815730, 33927214
- MIR27A (microRNA 27a): ExTRI2 (2 up, 0 down); PMID 32580736
- NBN (nibrin): ExTRI2; PMID 21676867
- SPARC (secreted protein acidic and cysteine rich): ExTRI2; PMID 22321704
- SOD2 (superoxide dismutase 2): ExTRI2 (2 up, 0 down); PMID 25552924, 32583517, 33082778
- WNT11 (Wnt family member 11): ExTRI2; PMID 27100571
- SIRT1 (sirtuin 1): ExTRI2 (2 up, 0 down); PMID 30318050, 19653817
- MYC (MYC proto-oncogene, bHLH transcription factor): ExTRI2 (6 up, 1 down); PMID 30087142, 31467179, 29061784, 17145810, 31186712, 23239878, 20035051, 34885204 and 1 more
- SNAI1 (snail family transcriptional repressor 1): ExTRI2 (2 up, 0 down); PMID 20936121, 34094833, 36497428, 29394261, 26951514
- AR (androgen receptor): ExTRI2; PMID 29626519, 29402932
- AKT1 (AKT serine/threonine kinase 1): ExTRI2 (14 up, 2 down); PMID 29559833, 18452707, 17545584, 36497428, 27644439, 22420951, 19903340, 29207170 and 8 more
- HES1 (hes family bHLH transcription factor 1): ExTRI2; PMID 29061784
- ESR1 (estrogen receptor 1): ExTRI2; PMID 29626519
- BMP2 (bone morphogenetic protein 2): ExTRI2; PMID 27100571
- MIR498 (microRNA 498): ExTRI2 (2 up, 0 down); PMID 30518783, 34211126
- MMP9 (matrix metallopeptidase 9): ExTRI2 (4 up, 0 down); PMID 23807724, 22967049
- BGLAP (bone gamma-carboxyglutamate protein): ExTRI2; PMID 21496667
- PTGS2 (prostaglandin-endoperoxide synthase 2): ExTRI2; PMID 27454161
- CCND1 (cyclin D1): ExTRI2 (5 up, 0 down); PMID 25109303, 26489630, 19048113, 21152871, 37312627
- CTSB (cathepsin B): ExTRI2; PMID 37923799
- DSPP (dentin sialophosphoprotein): ExTRI2; PMID 21496667
- VIM (vimentin): ExTRI2 (5 up, 2 down); PMID 28849237, 29394261, 21851624, 27412932, 25031724, 28815730, 21656027, 33927214 and 1 more
- EZH2 (enhancer of zeste 2 polycomb repressive complex 2 subunit): ExTRI2 (3 up, 0 down); PMID 21307872, 15720799, 14965441
- CBX7 (chromobox 7): ExTRI2; PMID 23746971, 19022763
- ANGPTL3 (angiopoietin like 3): ExTRI2; PMID 19022763
- IL4 (interleukin 4): ExTRI2; PMID 22293918
- SLC2A1 (solute carrier family 2 member 1): ExTRI2 (3 up, 0 down); PMID 35415241
- BCL2 (BCL2 apoptosis regulator): ExTRI2 (8 up, 4 down); PMID 23671559, 21428211, 22209830, 27412932, 23205090, 31423199, 23771506, 18452707 and 5 more
- CDK2 (cyclin dependent kinase 2): ExTRI2 (2 up, 0 down); PMID 25109303, 21152871
- GATA2 (GATA binding protein 2): ExTRI2 (2 up, 0 down); PMID 21545235, 31088566
- E2F3 (E2F transcription factor 3): ExTRI2; PMID 17454639
- MYD88 (MYD88 innate immune signal transduction adaptor): ExTRI2; PMID 28815730
- MUC1 (mucin 1, cell surface associated): ExTRI2; PMID 29626519
- GPX3 (glutathione peroxidase 3): ExTRI2; PMID 32583517
- UPF1 (UPF1 RNA helicase and ATPase): ExTRI2; PMID 35863742
- SOD1 (superoxide dismutase 1): ExTRI2 (2 up, 0 down); PMID 32583517, 17454639, 33082778
- PDCD1 (programmed cell death 1): ExTRI2; PMID 36194200
- LGR5 (leucine rich repeat containing G protein-coupled receptor 5): ExTRI2 (2 up, 0 down); PMID 29928673, 26843109, 28195397
- PTK2B (protein tyrosine kinase 2 beta): ExTRI2; PMID 17545584
- ROCK2 (Rho associated coiled-coil containing protein kinase 2): ExTRI2; PMID 33407350
- CXCR2 (C-X-C motif chemokine receptor 2): ExTRI2; PMID 36274944
- VEGFA (vascular endothelial growth factor A): ExTRI2 (5 up, 0 down); PMID 27009837, 30087142, 23807724, 22420951
- NEDD9 (neural precursor cell expressed, developmentally down-regulated 9): ExTRI2; PMID 22407364
- TP53BP1 (tumor protein p53 binding protein 1): ExTRI2; PMID 29207170
- MIR34A (microRNA 34a): ExTRI2 (3 up, 0 down); PMID 27644439
- HSPA1B (heat shock protein family A (Hsp70) member 1B): ExTRI2; PMID 33082778
- HDGF (heparin binding growth factor): ExTRI2; PMID 17454639

Repressed targets (101):
- EPHA7 (EPH receptor A7): ExTRI2; PMID 27533460
- BCL2L11 (BCL2 like 11): ExTRI2 (0 up, 3 down); PMID 23686310, 20530672, 27125204
- PECAM1 (platelet and endothelial cell adhesion molecule 1): ExTRI2; PMID 35491665
- MIR429 (microRNA 429): ExTRI2; PMID 29394261
- TWIST1 (twist family bHLH transcription factor 1): ExTRI2; PMID 23712029
- RUNX2 (RUNX family transcription factor 2): ExTRI2 (1 up, 1 down); PMID 26763885, 27904674
- NPPA (natriuretic peptide A): ExTRI2; PMID 35390228
- CDKN1C (cyclin dependent kinase inhibitor 1C): ExTRI2 (0 up, 2 down); PMID 20630502
- PMAIP1 (phorbol-12-myristate-13-acetate-induced protein 1): ExTRI2 (0 up, 7 down); PMID 18411339, 30255595, 23686310, 22384090
- ATF3 (activating transcription factor 3): ExTRI2; PMID 29788550, 23746971, 23680149
- TGFB2 (transforming growth factor beta 2): ExTRI2 (0 up, 2 down); PMID 31591477
- BRCA1 (BRCA1 DNA repair associated): ExTRI2 (0 up, 2 down); PMID 36285479
- MIR200A (microRNA 200a): ExTRI2; PMID 29394261
- HOXA9 (homeobox A9): ExTRI2 (0 up, 3 down); PMID 20661663
- MIR200B (microRNA 200b): ExTRI2; PMID 29394261
- GATA4 (GATA binding protein 4): ExTRI2 (0 up, 2 down); PMID 35390228, 36625422
- DCTN6 (dynactin subunit 6): ExTRI2; PMID 19653817
- NOXO1 (NADPH oxidase organizer 1): ExTRI2; PMID 22842564
- MAPT (microtubule associated protein tau): ExTRI2; PMID 29847796
- HMGA2 (high mobility group AT-hook 2): ExTRI2 (0 up, 2 down); PMID 22351929
- MIR141 (microRNA 141): ExTRI2 (0 up, 2 down); PMID 27105531, 29528145
- PTEN (phosphatase and tensin homolog): ExTRI2, SIGNOR (1 up, 14 down); PMID 19884659, 27644439, 30087142, 31079965, 22420951, 24571310, 31204917, 22614013 and 9 more
- MAPK1 (mitogen-activated protein kinase 1): ExTRI2 (1 up, 1 down); PMID 30848513, 29212025
- KMT2A (lysine methyltransferase 2A): ExTRI2 (0 up, 2 down); PMID 12829790
- CDH1 (cadherin 1): ExTRI2 (2 up, 20 down); PMID 20818389, 27600678, 27878257, 25031724, 21851624, 36497428, 36878814, 29080395 and 13 more
- BAX (BCL2 associated X, apoptosis regulator): ExTRI2 (0 up, 9 down); PMID 22209830, 27412932, 29207170, 26489630, 20591222, 23205090, 21428211, 24913180 and 1 more
- IL10 (interleukin 10): ExTRI2 (0 up, 3 down); PMID 21221124
- CDKN2D (cyclin dependent kinase inhibitor 2D): ExTRI2 (0 up, 6 down); PMID 36285479, 23771506, 19389366, 19048113, 23728424, 16954369, 22843710
- DUSP1 (dual specificity phosphatase 1): ExTRI2 (0 up, 2 down); PMID 27454161
- PPARG (peroxisome proliferator activated receptor gamma): ExTRI2; PMID 26763885
- RRM1 (ribonucleotide reductase catalytic subunit M1): ExTRI2; PMID 24614341
- WNT10B (Wnt family member 10B): ExTRI2; PMID 35541907
- CDKN2B (cyclin dependent kinase inhibitor 2B): ExTRI2 (0 up, 3 down); PMID 31591477, 20630502
- CCL2 (C-C motif chemokine ligand 2): ExTRI2 (0 up, 5 down); PMID 26573462, 33405050
- HOXB9 (homeobox B9): ExTRI2 (0 up, 2 down); PMID 17148583
- PHLPP1 (PH domain and leucine rich repeat protein phosphatase 1): ExTRI2; PMID 31863623
- PEBP1 (phosphatidylethanolamine binding protein 1): ExTRI2 (0 up, 3 down); PMID 25764514, 32580736
- HOXC5 (homeobox C5): ExTRI2 (0 up, 3 down); PMID 16751658, 27893710, 7715727
- WWOX (WW domain containing oxidoreductase): ExTRI2; PMID 21276135
- IL1B (interleukin 1 beta): ExTRI2; PMID 31725940
- PHLPP2 (PH domain and leucine rich repeat protein phosphatase 2): ExTRI2; PMID 31863623
- RUNX1 (RUNX family transcription factor 1): ExTRI2; PMID 24571310
- CASP3 (caspase 3): ExTRI2 (1 up, 3 down); PMID 26489630, 30243092, 20035051, 37312627
- NID1 (nidogen 1): ExTRI2; PMID 18701473
- SIN3B (SIN3 transcription regulator family member B): ExTRI2 (0 up, 3 down); PMID 25263442
- HOXC13 (homeobox C13): ExTRI2 (0 up, 5 down); PMID 16359901, 20661663, 27893710
- GCNT3 (glucosaminyl (N-acetyl) transferase 3, mucin type): ExTRI2; PMID 33465144
- CCNG2 (cyclin G2): ExTRI2; PMID 25925206
- MIR31 (microRNA 31): ExTRI2; PMID 25737447
- BNIP3L (BCL2 interacting protein 3 like): ExTRI2; PMID 35319819
- PHC3 (polyhomeotic homolog 3): ExTRI2; PMID 20491773
- HK2 (hexokinase 2): ExTRI2 (1 up, 1 down); PMID 29220380, 35863742
- YAP1 (Yes1 associated transcriptional regulator): ExTRI2 (1 up, 1 down); PMID 21170084
- PTPRM (protein tyrosine phosphatase receptor type M): ExTRI2 (0 up, 2 down); PMID 34739857
- ABCG2 (ATP binding cassette subfamily G member 2 (JR blood group)): ExTRI2; PMID 26513225, 22982443
- MIR200C (microRNA 200c): ExTRI2 (1 up, 3 down); PMID 29528145, 27105531, 24039897, 33168810
- FBXW7 (F-box and WD repeat domain containing 7): ExTRI2 (0 up, 3 down); PMID 22120721, 33979572
- CDK1 (cyclin dependent kinase 1): ExTRI2 (1 up, 1 down); PMID 24392139
- LPO (lactoperoxidase): ExTRI2; PMID 22842564
- TP53 (tumor protein p53): ExTRI2 (1 up, 18 down); PMID 27644439, 22209830, 24927072, 31524224, 19144853, 23771506, 25057072, 22120066 and 10 more
- MAP3K3 (mitogen-activated protein kinase kinase kinase 3): ExTRI2; PMID 33928089
- CDKN1B (cyclin dependent kinase inhibitor 1B): ExTRI2 (0 up, 2 down); PMID 23771506, 33745198
- IL23A (interleukin 23 subunit alpha): ExTRI2 (0 up, 5 down); PMID 30895687, 19144853, 19653817, 24969596, 31725940
- NPPB (natriuretic peptide B): ExTRI2; PMID 35390228
- DKK1 (dickkopf Wnt signaling pathway inhibitor 1): ExTRI2 (0 up, 5 down); PMID 33639034, 26843109, 23239878, 19351856
- MAPK14 (mitogen-activated protein kinase 14): ExTRI2 (0 up, 3 down); PMID 33928089, 27454161
- CDKN2A (cyclin dependent kinase inhibitor 2A): ExTRI2, SIGNOR (13 up, 168 down); PMID 20551323, 24392140, 19907431, 20818389, 16936260, 25379404, 15964995, 21912429 and 149 more
- BECN1 (beclin 1): ExTRI2; PMID 23205090
- CCND2 (cyclin D2): ExTRI2; PMID 29207170
- CADM1 (cell adhesion molecule 1): ExTRI2 (0 up, 2 down); PMID 20190806
- H2AX (H2A.X variant histone): ExTRI2 (1 up, 1 down); PMID 31725940, 37312627
- IRF7 (interferon regulatory factor 7): ExTRI2; PMID 33383560
- ALDH1A1 (aldehyde dehydrogenase 1 family member A1): ExTRI2; PMID 24824039
- IL6 (interleukin 6): ExTRI2; PMID 31725940
- KRT72 (keratin 72): ExTRI2; PMID 19021148
- TP73 (tumor protein p73): ExTRI2; PMID 36370852
- MIR145 (microRNA 145): ExTRI2; PMID 38125755
- IGF1R (insulin like growth factor 1 receptor): ExTRI2 (0 up, 2 down); PMID 22777769
- KLF4 (KLF transcription factor 4): ExTRI2 (1 up, 1 down); PMID 32592893, 33828977, 32840226
- ABCG5 (ATP binding cassette subfamily G member 5): ExTRI2 (0 up, 2 down); PMID 25903073
- DUSP4 (dual specificity phosphatase 4): ExTRI2; PMID 29212025
- SIK1 (salt inducible kinase 1): ExTRI2 (0 up, 3 down); PMID 35346195
- ATR (ATR checkpoint kinase): ExTRI2 (0 up, 4 down); PMID 29163782
- MIRLET7I (microRNA let-7i): ExTRI2; PMID 22407364
- EFNA5 (ephrin A5): ExTRI2; PMID 31988455
- ALOX15 (arachidonate 15-lipoxygenase): ExTRI2; PMID 22842564
- NLRC5 (NLR family CARD domain containing 5): ExTRI2; PMID 36194200
- REG1B (regenerating family member 1 beta): ExTRI2; PMID 28780076
- ATM (ATM serine/threonine kinase): ExTRI2 (1 up, 5 down); PMID 17148591, 25088203, 36370852
- ESR2 (estrogen receptor 2): ExTRI2; PMID 25818291
- FOXL1 (forkhead box L1): ExTRI2 (0 up, 3 down); PMID 35702123
- ARX (aristaless related homeobox): ExTRI2 (0 up, 2 down); PMID 36167470, 36207141
- CDKN1A (cyclin dependent kinase inhibitor 1A): ExTRI2 (4 up, 17 down); PMID 25131797, 20600931, 25203317, 25385494, 22209830, 18371338, 31591477, 19270157 and 12 more
- CDK4 (cyclin dependent kinase 4): ExTRI2 (1 up, 3 down); PMID 21445878, 25109303, 29207170
- RELA (RELA proto-oncogene, NF-kB subunit): ExTRI2 (0 up, 2 down); PMID 36625422
- CXXC4 (CXXC finger protein 4): ExTRI2 (0 up, 2 down); PMID 29337063
- KCNA5 (potassium voltage-gated channel subfamily A member 5): ExTRI2; PMID 25435365
- E2F7 (E2F transcription factor 7): ExTRI2; PMID 27125204
- PGP (phosphoglycolate phosphatase): ExTRI2 (1 up, 2 down); PMID 32552933
- NFKBIA (NFKB inhibitor alpha): ExTRI2; PMID 30209188
- RNF144A (ring finger protein 144A): ExTRI2; PMID 29035367

Targets with no sign in the literature, given a positive sign by the database's default rules (44):
- HOXC8 (homeobox C8): ExTRI2; PMID 17107999, 10588712
- ABCC5 (ATP binding cassette subfamily C member 5): ExTRI2; PMID 26546432
- COMMD3 (COMM domain containing 3): ExTRI2; PMID 1287475
- SALL4 (spalt like transcription factor 4): ExTRI2; PMID 28122538
- ZMYM3 (zinc finger MYM-type containing 3): ExTRI2; PMID 24571310
- PROM1 (prominin 1): ExTRI2; PMID 25526772
- LEF1 (lymphoid enhancer binding factor 1): ExTRI2; PMID 23065639
- IGF2BP3 (insulin like growth factor 2 mRNA binding protein 3): ExTRI2; PMID 36893455
- NUP62 (nucleoporin 62): ExTRI2; PMID 33927214
- PRC1 (protein regulator of cytokinesis 1): ExTRI2; PMID 31281161
- GATA6 (GATA binding protein 6): ExTRI2; PMID 22713603
- DTL (denticleless E3 ubiquitin protein ligase adapter): ExTRI2; PMID 25526772
- PDGFRA (platelet derived growth factor receptor alpha): ExTRI2; PMID 29788550
- RPS6KA2 (ribosomal protein S6 kinase A2): ExTRI2; PMID 25526772
- FOXC1 (forkhead box C1): ExTRI2; PMID 21465172
- POSTN (periostin): ExTRI2; PMID 29788550
- TCF7 (transcription factor 7): ExTRI2; PMID 37562671
- API5 (apoptosis inhibitor 5): ExTRI2; PMID 25526772
- UBR5 (ubiquitin protein ligase E3 component n-recognin 5): ExTRI2; PMID 27647897
- CRYBB1 (crystallin beta B1): ExTRI2; PMID 25792222
- MDM2 (MDM2 proto-oncogene): ExTRI2; PMID 18346113
- HOXA5 (homeobox A5): ExTRI2; PMID 17107999
- PTK2 (protein tyrosine kinase 2): ExTRI2; PMID 25915207
- ALDH3A2 (aldehyde dehydrogenase 3 family member A2): ExTRI2; PMID 25526772
- TTPAL (alpha tocopherol transfer protein like): ExTRI2; PMID 25526772
- HEY2 (hes related family bHLH transcription factor with YRPW motif 2): ExTRI2; PMID 29788550
- ITGA2 (integrin subunit alpha 2): ExTRI2; PMID 31115870
- PROX1 (prospero homeobox 1): ExTRI2; PMID 28686870
- IKZF1 (IKAROS family zinc finger 1): ExTRI2; PMID 22185780
- EIF4G2 (eukaryotic translation initiation factor 4 gamma 2): ExTRI2; PMID 25526772
- EBF1 (EBF transcription factor 1): ExTRI2; PMID 20207230
- KIF5C (kinesin family member 5C): ExTRI2; PMID 25526772
- ALDH7A1 (aldehyde dehydrogenase 7 family member A1): ExTRI2; PMID 37249063
- KDM5B (lysine demethylase 5B): ExTRI2; PMID 32332108
- RAB18 (RAB18, member RAS oncogene family): ExTRI2; PMID 29486292
- LMBR1 (limb development membrane protein 1): ExTRI2; PMID 29486292
- HIF1A (hypoxia inducible factor 1 subunit alpha): ExTRI2; PMID 32070708
- PAX5 (paired box 5): ExTRI2; PMID 20207230
- IGF2BP1 (insulin like growth factor 2 mRNA binding protein 1): ExTRI2; PMID 36893455
- PCGF1 (polycomb group ring finger 1): ExTRI2; PMID 36815373
- STAT3 (signal transducer and activator of transcription 3): ExTRI2; PMID 28780076
- APP (amyloid beta precursor protein): ExTRI2; PMID 34610832
- SOX18 (SRY-box transcription factor 18): ExTRI2; PMID 37184032
- LIN28B (lin-28 RNA binding posttranscriptional regulator B): ExTRI2; PMID 36893455
